MNXR200942: reaction in the MetaNetX namespace

Reaction: adenosine 3',5'-bisphosphate (MNXM1103458) + taurocholate 7-sulfate (MNXM1129265) + H(+) (MNXM1) = taurocholate (MNXM1104296) + 3'-phosphoadenylyl sulfate (MNXM1104555)
Mass and charge balanced.

The same reaction in each source database:
- Rhea 67560: taurocholate + 3'-phosphoadenylyl sulfate = taurocholate 7-sulfate + adenosine 3',5'-bisphosphate + H(+)
